Organism: Oceanobacillus iheyensis (strain DSM 14371 / CIP 107618 / JCM 11309 / KCTC 3954 / HTE831)

Sub-pathway: L-threonine from L-aspartate
Step 4 of 5: Homoserine kinase, gene thrB (OB0464), UniProt Q8ET01, EC 2.7.1.39
  L-homoserine + ATP = O-phospho-L-homoserine + ADP + H(+) [RHEA:13985]
  Location: Cytoplasm
  Function: Catalyzes the ATP-dependent phosphorylation of L-homoserine to L-homoserine phosphate.
  Evidence for the pathway: by sequence model

Pathway: L-threonine biosynthesis (amino-acid biosynthesis) in Oceanobacillus iheyensis (strain DSM 14371 / CIP 107618 / JCM 11309 / KCTC 3954 / HTE831).
